Caption: Enterobactin biosynthesis. A. The enterobactin biosynthesis pathway uses three NRPS enzymes. A molecule of 2,3-dihydroxybenzoate is activated by the standalone adenylation domain of EntE and loaded onto the aryl-carrier protein domain of EntB, while serine is similarly loaded by EntF adenylation domain to the integrated PCP. The EntF condensation domain then transfers the molecule of DHB to the serine, forming an amide. Three iterations of this synthesis allow the thioesterase domain to combine the DHB-Ser amides to form a cyclized enterobactin molecule. B. The two-step reaction catalyzed by the integrated adenylation domain of EntF is shown. The reaction is catalyzed by the adenylation domain (yellow) and results in the serine residue placed on the downstream carrier protein (CP) domain. C. The crystal structure of the chimeric EntE-B protein (PDB 3RG2) illustrated a domain-swapped dimeric architecture in which each molecule donates the aryl-carrier protein to the alternate adenylation domain. Asp522, at the start of the adenylation-PCP linker is shown with a yellow sphere, while Ser540 is shown in orange and red spheres for the residue within the same chain and the domain-swapped chain, respectively. The orange and red dashed lines then demonstrate the longer length that would be needed for the helical linker to reach to form an intramolecular interface between EntE and EntB. D. Sequence alignment of the adenylation-PCP linker region of several multi-domain NRPS proteins, as well as the chimeric EntE-B protein. The EntE sequence terminates at RASA and the EntB carrier protein begins at IPAS. The GRAS insertion was introduced after similarity with the linker of EntF (GRAP).
Paper: Analysis of the Linker Region Joining the Adenylation and Carrier Protein Domains of the Modular Non-Ribosomal Peptide Synthetases. Bradley R. Miller, et al. Proteins. ;82(10):2691-2702. PMC4177296, Figure 1
Pathway figure: Enterobactin biosynthesis
